# Premithramycin A2'
KEGG compound C12385

Properties
- Formula: C33H38O15
- Exact mass: 674.2211
- Mol weight: 674.64

Reactions
- Premithramycin A1 + dTDP-D-oliose <=> Premithramycin A2' + dTDP (R06717, EC 2.4.1.-)
- Premithramycin A2' + dTDP-D-mycarose <=> Premithramycin A3' + dTDP (R06718)

Pathways
- Biosynthesis of type II polyketide products (map01057)
- Metabolic pathways (map01100)
- Biosynthesis of secondary metabolites (map01110)

Modules
- Mithramycin biosynthesis, 4-demethylpremithramycinone => mithramycin (M00782)

Classification
- Lipids > PK  Polyketides > PK13 Aromatic polyketides > PK1312 Other aromatic polyketides

Cross-references
- PubChem: 582775
- ChEBI: 32047
- J-GLOBAL: J2.783.302K
